# Candimine
KEGG compound C08520

Properties:
- Formula: C18H19NO6
- Exact mass: 345.1212
- Mol weight: 345.35

Cross-references:
- CAS: 24585-19-1
- PubChem: 10713
- ChEBI: 70240
- KNApSAcK: C00001564
- NIKKAJI: J2.766.082G
